Organism: Homo sapiens
Source: GO Intercell, mainclass

Members (15467):
PIGL, PIGM, PIGN, PIGO, PIGP, PIGQ, PIGR, PIGS, PIGT, PIGU, PIGV, PIGW, PIGX, PIGY, PIGZ, PIH1D1, PIH1D2, PIK3AP1, PIK3C2A, PIK3C2B, PIK3C2G, PIK3C3, PIK3CA, PIK3CB, PIK3CD, PIK3CG, PIK3IP1, PIK3R1, PIK3R2, PIK3R3, PIK3R4, PIK3R5, PIK3R6, PIKFYVE, PIM1, PIM2, PIM3, PIMREG, PIN1, PIN4, PINK1, PINX1, PIP, PIP4K2A, PIP4K2B, PIP4K2C, PIP4P1, PIP4P2, PIP5K1A, PIP5K1B
PIP5K1C, PIP5KL1, PIPOX, PIPSL, PIR, PISD, PITHD1, PITPNA, PITPNB, PITPNC1, PITPNM1, PITPNM2, PITPNM3, PITRM1, PITX1, PITX2, PITX3, PIWIL1, PIWIL2, PIWIL3, PIWIL4, PJA1, PJA2, PJVK, PKD1, PKD2, PKD2L1, PKDCC, PKDREJ, PKHD1, PKHD1L1, PKIA, PKIB, PKIG, PKLR, PKM, PKMYT1, PKN1, PKN2, PKN3, PKNOX1, PKNOX2, PKP1, PKP2, PKP3, PKP4, PLA1A, PLA2G10, PLA2G12A, PLA2G15
PLA2G1B, PLA2G2A, PLA2G2E, PLA2G2F, PLA2G3, PLA2G4A, PLA2G4B, PLA2G4C, PLA2G4D, PLA2G4E, PLA2G4F, PLA2G5, PLA2G6, PLA2R1, PLAA, PLAAT1, PLAAT2, PLAAT3, PLAAT4, PLAAT5, PLAC8, PLAG1, PLAGL1, PLAGL2, PLAT, PLAU, PLAUR, PLBD1, PLBD2, PLCB1, PLCB2, PLCB3, PLCB4, PLCD1, PLCD3, PLCD4, PLCE1, PLCG1, PLCG2, PLCH1, PLCH2, PLCL1, PLCL2, PLCXD1, PLCXD2, PLCXD3, PLCZ1, PLD1, PLD2, PLD3
PLD4, PLD6, PLEC, PLEK, PLEK2, PLEKHA1, PLEKHA2, PLEKHA3, PLEKHA4, PLEKHA5, PLEKHA7, PLEKHA8, PLEKHA8P1, PLEKHB1, PLEKHB2, PLEKHF1, PLEKHF2, PLEKHG1, PLEKHG2, PLEKHG3, PLEKHG4, PLEKHG4B, PLEKHG5, PLEKHG6, PLEKHG7, PLEKHH1, PLEKHH2, PLEKHH3, PLEKHJ1, PLEKHM1, PLEKHM2, PLEKHM3, PLEKHN1, PLEKHO1, PLEKHO2, PLG, PLGRKT, PLIN1, PLIN2, PLIN3, PLIN4, PLIN5, PLK1, PLK2, PLK3, PLK4, PLK5, PLLP, PLN, PLOD1
PLOD2, PLOD3, PLP2, PLPBP, PLPP1, PLPP2, PLPP3, PLPP5, PLPP6, PLPP7, PLPPR1, PLRG1, PLS1, PLS3, PLSCR1, PLSCR2, PLSCR3, PLSCR4, PLTP, PLVAP, PLXDC1, PLXNA1, PLXNB1, PM20D2, PMAIP1, PMCH, PMEL, PMEPA1, PMF1, PMFBP1, PML, PMM1, PMM2, PMP2, PMPCA, PMPCB, PMS1, PMS2, PMS2P1, PMS2P2, PMS2P3, PMS2P5, PMVK, PNCK, PNISR, PNKD, PNKP, PNLDC1, PNLIPRP2, PNMA1
PNMA2, PNMA3, PNMA5, PNMT, PNN, PNO1, PNP, PNPLA1, PNPLA2, PNPLA3, PNPLA4, PNPLA5, PNPLA6, PNPLA7, PNPLA8, PNPO, PNPT1, PNRC1, PNRC2, POC1A, POC1B, POC5, PODN, PODXL, PODXL2, POF1B, POFUT1, POFUT2, POGK, POGLUT1, POGLUT2, POGLUT3, POGZ, POLA1, POLA2, POLB, POLD1, POLD2, POLD3, POLD4, POLDIP2, POLDIP3, POLE, POLE2, POLE3, POLE4, POLG, POLG2, POLGARF, POLH
POLI, POLK, POLL, POLM, POLN, POLQ, POLR1A, POLR1B, POLR1C, POLR1D, POLR1E, POLR1F, POLR1G, POLR1H, POLR2A, POLR2B, POLR2C, POLR2D, POLR2E, POLR2F, POLR2G, POLR2H, POLR2I, POLR2J, POLR2J2, POLR2J3, POLR2K, POLR2L, POLR2M, POLR3A, POLR3B, POLR3C, POLR3D, POLR3E, POLR3F, POLR3G, POLR3GL, POLR3H, POLR3K, POLRMT, POM121, POM121B, POM121C, POM121L2, POMC, POMGNT1, POMGNT2, POMK, POMP, POMT1
POMT2, POMZP3, PON1, PON3, POP1, POP4, POP5, POP7, POPDC1, POR, PORCN, POSTN, POT1, POTEE, POTEF, POTEI, POTEJ, POTEKP, POU1F1, POU2AF1, POU2AF2, POU2AF3, POU2F1, POU2F2, POU2F3, POU3F1, POU3F2, POU3F3, POU3F4, POU4F1, POU4F2, POU4F3, POU5F1, POU5F1B, POU5F2, POU6F1, POU6F2, PP2D1, PPA1, PPA2, PPAN, PPARA, PPARD, PPARG, PPARGC1A, PPARGC1B, PPAT, PPBP, PPCDC, PPCS
PPDPF, PPEF1, PPEF2, PPFIA1, PPFIA2, PPFIA3, PPFIA4, PPFIBP1, PPFIBP2, PPHLN1, PPIA, PPIAL4A, PPIAL4C, PPIAL4D, PPIAL4E, PPIAL4F, PPIAL4G, PPIAL4H, PPIB, PPIC, PPID, PPIE, PPIF, PPIG, PPIH, PPIL1, PPIL2, PPIL3, PPIL4, PPIL6, PPIP5K1, PPIP5K2, PPL, PPM1A, PPM1B, PPM1D, PPM1E, PPM1F, PPM1G, PPM1H, PPM1J, PPM1K, PPM1L, PPM1M, PPM1N, PPME1, PPOX, PPP1CA, PPP1CB, PPP1CC
PPP1R10, PPP1R11, PPP1R12A, PPP1R12B, PPP1R12C, PPP1R13B, PPP1R13L, PPP1R14A, PPP1R14B, PPP1R14C, PPP1R14D, PPP1R15A, PPP1R15B, PPP1R16A, PPP1R16B, PPP1R17, PPP1R18, PPP1R1A, PPP1R1B, PPP1R1C, PPP1R2, PPP1R21, PPP1R26, PPP1R2B, PPP1R2C, PPP1R2P1, PPP1R35, PPP1R3A, PPP1R3B, PPP1R3C, PPP1R3D, PPP1R3E, PPP1R3F, PPP1R3G, PPP1R42, PPP1R7, PPP1R8, PPP1R9A, PPP1R9B, PPP2CA, PPP2CB, PPP2R1A, PPP2R1B, PPP2R2A, PPP2R2B, PPP2R2C, PPP2R2D, PPP2R3B, PPP2R3C, PPP2R5A
PPP2R5B, PPP2R5C, PPP2R5D, PPP2R5E, PPP3CA, PPP3CB, PPP3CC, PPP3R1, PPP3R2, PPP4C, PPP4R1, PPP4R2, PPP4R3A, PPP4R3B, PPP4R3C, PPP4R4, PPP5C, PPP6C, PPP6R1, PPP6R2, PPP6R3, PPRC1, PPT1, PPT2, PPTC7, PPWD1, PPY, PQBP1, PRAC1, PRAC2, PRAF2, PRAG1, PRAME, PRAMEF1, PRAMEF10, PRAMEF11, PRAMEF12, PRAMEF13, PRAMEF14, PRAMEF15, PRAMEF17, PRAMEF18, PRAMEF19, PRAMEF2, PRAMEF20, PRAMEF22, PRAMEF25, PRAMEF26, PRAMEF27, PRAMEF33
PRAMEF4, PRAMEF5, PRAMEF6, PRAMEF7, PRAMEF8, PRAP1, PRC1, PRCC, PRCD, PRCP, PRDM1, PRDM10, PRDM11, PRDM12, PRDM13, PRDM14, PRDM15, PRDM16, PRDM2, PRDM4, PRDM5, PRDM6, PRDM7, PRDM8, PRDM9, PRDX1, PRDX2, PRDX3, PRDX4, PRDX5, PRDX6, PREB, PRELID1, PRELID2, PRELID3A, PRELID3B, PRELP, PREP, PREPL, PREX1, PREX2, PRF1, PRG2, PRG3, PRICKLE1, PRICKLE2, PRICKLE3, PRICKLE4, PRIM1, PRIM2
PRIMPOL, PRKAA1, PRKAA2, PRKAB1, PRKAB2, PRKACA, PRKACB, PRKACG, PRKAG1, PRKAG2, PRKAG3, PRKAR1A, PRKAR1B, PRKAR2A, PRKAR2B, PRKCA, PRKCB, PRKCD, PRKCE, PRKCG, PRKCH, PRKCI, PRKCQ, PRKCSH, PRKCZ, PRKD1, PRKD2, PRKD3, PRKDC, PRKG1, PRKG2, PRKN, PRKRA, PRKRIP1, PRKX, PRKY, PRL, PRLH, PRLR, PRM1, PRM2, PRM3, PRMT1, PRMT2, PRMT3, PRMT5, PRMT6, PRMT7, PRMT8, PRMT9
PRNP, PROB1, PROC, PROCR, PRODH, PRODH2, PROK1, PROM1, PROM2, PROP1, PRORP, PROS1, PROSER3, PROX1, PROX2, PROZ, PRP4K, PRPF18, PRPF19, PRPF3, PRPF31, PRPF38A, PRPF38B, PRPF39, PRPF4, PRPF40A, PRPF40B, PRPF6, PRPF8, PRPH, PRPS1, PRPS1L1, PRPS2, PRPSAP1, PRPSAP2, PRR11, PRR12, PRR13, PRR14, PRR19, PRR5, PRR5L, PRR7, PRRC1, PRRC2A, PRRC2C, PRRG4, PRRT1, PRRT2, PRRX1
PRRX2, PRSS12, PRSS16, PRSS2, PRSS21, PRSS23, PRSS3, PRSS33, PRSS36, PRSS37, PRSS41, PRSS42P, PRSS50, PRSS55, PRSS56, PRSS57, PRSS58, PRTFDC1, PRTN3, PRUNE1, PRUNE2, PRX, PRXL2A, PRXL2B, PRXL2C, PSAP, PSAPL1, PSAT1, PSCA, PSD, PSD2, PSD3, PSD4, PSEN1, PSEN2, PSENEN, PSG9, PSIP1, PSKH1, PSKH2, PSMA1, PSMA2, PSMA3, PSMA4, PSMA5, PSMA6, PSMA7, PSMA8, PSMB1, PSMB10
PSMB11, PSMB2, PSMB3, PSMB4, PSMB5, PSMB6, PSMB7, PSMB8, PSMB9, PSMC1, PSMC2, PSMC3, PSMC3IP, PSMC4, PSMC5, PSMC6, PSMD1, PSMD10, PSMD11, PSMD12, PSMD13, PSMD14, PSMD2, PSMD3, PSMD4, PSMD5, PSMD6, PSMD7, PSMD8, PSMD9, PSME1, PSME2, PSME3, PSME3IP1, PSME4, PSMF1, PSMG1, PSMG2, PSMG3, PSMG4, PSPC1, PSPH, PSRC1, PSTPIP1, PSTPIP2, PTAFR, PTAR1, PTBP1, PTBP2, PTBP3
PTCD1, PTCD2, PTCD3, PTCH1, PTCHD3, PTDSS1, PTDSS2, PTEN, PTER, PTF1A, PTGDR2, PTGDS, PTGER3, PTGER4, PTGES, PTGES2, PTGES3, PTGES3L, PTGFR, PTGFRN, PTGIR, PTGIS, PTGR1, PTGR2, PTGR3, PTGS1, PTGS2, PTH, PTH1R, PTHLH, PTK2, PTK2B, PTK6, PTK7, PTMA, PTMS, PTN, PTOV1, PTP4A1, PTP4A2, PTP4A3, PTPA, PTPDC1, PTPMT1, PTPN1, PTPN11, PTPN12, PTPN13, PTPN14, PTPN18
PTPN2, PTPN20, PTPN21, PTPN22, PTPN23, PTPN3, PTPN4, PTPN5, PTPN6, PTPN7, PTPN9, PTPRB, PTPRC, PTPRE, PTPRH, PTPRJ, PTPRM, PTPRN, PTPRN2, PTPRR, PTPRS, PTRH1, PTRH2, PTRHD1, PTS, PTTG1, PTTG1IP, PTTG2, PTTG3P, PTX3, PUDP, PUF60, PUM1, PUM2, PUM3, PURA, PURB, PURG, PUS1, PUS10, PUS3, PUS7, PUS7L, PUSL1, PVALB, PVALEF, PVR, PWP1, PWP2, PWWP2A
PWWP2B, PWWP3A, PXDN, PXDNL, PXK, PXMP2, PXMP4, PXN, PXT1, PXYLP1, PYCARD, PYCR1, PYCR2, PYCR3, PYDC1, PYDC2, PYDC5, PYGB, PYGL, PYGM, PYGO1, PYGO2, PYHIN1, PYM1, PYROXD1, PYROXD2, PYURF, Q1T7F1, Q56UQ5, Q59FN2, Q6UY13, Q6ZSR3, QARS1, QDPR, QKI, QPCT, QPCTL, QPRT, QRICH1, QRICH2, QRSL1, QSER1, QSOX1, QSOX2, QTRT1, QTRT2, R3HCC1L, R3HDM2, R3HDM4, RAB10
RAB11A, RAB11B, RAB11FIP1, RAB11FIP2, RAB11FIP3, RAB11FIP4, RAB11FIP5, RAB12, RAB13, RAB14, RAB15, RAB17, RAB18, RAB19, RAB1A, RAB1B, RAB1C, RAB20, RAB21, RAB22A, RAB23, RAB24, RAB25, RAB26, RAB27A, RAB27B, RAB28, RAB29, RAB2A, RAB2B, RAB30, RAB31, RAB32, RAB33A, RAB33B, RAB34, RAB35, RAB36, RAB37, RAB38, RAB39A, RAB39B, RAB3A, RAB3B, RAB3C, RAB3D, RAB3GAP1, RAB3GAP2, RAB3IL1, RAB3IP
RAB40A, RAB40AL, RAB40B, RAB40C, RAB41, RAB43, RAB44, RAB4A, RAB4B, RAB5A, RAB5B, RAB5C, RAB5IF, RAB6A, RAB6B, RAB6C, RAB6D, RAB7A, RAB7B, RAB8A, RAB8B, RAB9A, RAB9B, RABAC1, RABEP1, RABEP2, RABEPK, RABGAP1, RABGAP1L, RABGEF1, RABGGTA, RABGGTB, RABIF, RABL2A, RABL2B, RABL3, RABL6, RAC1, RAC2, RAC3, RACGAP1, RACK1, RAD1, RAD17, RAD18, RAD21, RAD21L1, RAD23A, RAD23B, RAD50
RAD51, RAD51AP1, RAD51B, RAD51C, RAD51D, RAD52, RAD54B, RAD54L, RAD54L2, RAD9A, RAD9B, RADIL, RADX, RAE1, RAET1G, RAET1L, RAF1, RAG1, RAG2, RAI1, RAI14, RAI2, RALA, RALB, RALBP1, RALGAPA1, RALGAPA2, RALGAPB, RALGDS, RALGPS1, RALGPS2, RALY, RALYL, RAMAC, RAMACL, RAMP1, RAMP2, RAMP3, RAN, RANBP1, RANBP10, RANBP17, RANBP2, RANBP3, RANBP3L, RANBP6, RANBP9, RANGAP1, RANGRF, RAP1A
RAP1B, RAP1BL, RAP1GAP, RAP1GAP2, RAP1GDS1, RAP2A, RAP2B, RAP2C, RAPGEF1, RAPGEF2, RAPGEF3, RAPGEF4, RAPGEF5, RAPGEF6, RAPGEFL1, RAPH1, RAPSN, RARA, RARB, RARG, RARRES2, RARS1, RARS2, RASA1, RASA2, RASA3, RASA4, RASA4B, RASAL1, RASAL2, RASAL3, RASD1, RASD2, RASEF, RASGEF1A, RASGEF1B, RASGEF1C, RASGRF1, RASGRF2, RASGRP1, RASGRP2, RASGRP3, RASGRP4, RASIP1, RASL10A, RASL11A, RASSF1, RASSF10, RASSF2, RASSF3
RASSF5, RASSF7, RASSF9, RAVER1, RAVER2, RAX, RAX2, RB1, RB1CC1, RBAK, RBBP4, RBBP5, RBBP6, RBBP7, RBBP8, RBBP9, RBCK1, RBFA, RBFOX1, RBFOX2, RBFOX3, RBIS, RBKS, RBL1, RBL2, RBM10, RBM11, RBM12, RBM12B, RBM14, RBM15, RBM15B, RBM17, RBM18, RBM19, RBM20, RBM22, RBM23, RBM24, RBM25, RBM26, RBM27, RBM28, RBM3, RBM33, RBM34, RBM38, RBM39, RBM4, RBM41
RBM42, RBM44, RBM45, RBM46, RBM47, RBM48, RBM4B, RBM5, RBM6, RBM7, RBM8A, RBMS1, RBMS2, RBMS3, RBMX, RBMX2, RBMXL1, RBMXL2, RBMY1A1, RBMY1B, RBMY1C, RBMY1D, RBMY1E, RBMY1F, RBP1, RBP2, RBP5, RBP7, RBPJ, RBPJL, RBPMS, RBPMS2, RBSN, RBX1, RC3H1, RC3H2, RCAN1, RCAN2, RCAN3, RCBTB1, RCBTB2, RCC1, RCC1L, RCC2, RCCD1, RCE1, RCHY1, RCL1, RCN1, RCN2
RCN3, RCOR1, RCOR2, RCOR3, RCSD1, RD3, RDH10, RDH11, RDH12, RDH13, RDH14, RDH16, RDH5, RDH8, RDM1, RDX, REC114, REC8, RECQL, RECQL4, RECQL5, REDIC1, REEP1, REEP2, REEP3, REEP4, REEP5, REEP6, REG3A, REG3G, REG4, REL, RELA, RELB, RELCH, RELL1, RELL2, RELN, RELT, REM1, REN, RENBP, REP15, REPIN1, REPS1, REPS2, RER1, RERE, RERG, RESF1
RESP18, REST, RET, RETN, RETREG1, RETREG2, RETREG3, RETSAT, REV1, REV3L, REXO1, REXO1L1P, REXO2, REXO4, REXO5, RFC1, RFC2, RFC3, RFC4, RFC5, RFFL, RFK, RFLNA, RFLNB, RFNG, RFPL1, RFPL2, RFPL3, RFPL4A, RFPL4AL1, RFPL4B, RFT1, RFTN1, RFWD3, RFX1, RFX2, RFX3, RFX4, RFX5, RFX6, RFX7, RFX8, RFXANK, RFXAP, RGCC, RGL1, RGL2, RGL3, RGL4, RGMA
RGMB, RGN, RGP1, RGPD1, RGPD2, RGPD3, RGPD4, RGPD6, RGPD8, RGS1, RGS10, RGS11, RGS12, RGS13, RGS14, RGS16, RGS17, RGS18, RGS19, RGS2, RGS20, RGS22, RGS3, RGS4, RGS5, RGS6, RGS7, RGS7BP, RGS8, RGS9, RHBDD1, RHBDD2, RHBDD3, RHBDF1, RHBDF2, RHBG, RHCG, RHEB, RHEBL1, RHNO1, RHO, RHOA, RHOB, RHOBTB1, RHOBTB2, RHOBTB3, RHOC, RHOD, RHOF, RHOG
RHOH, RHOJ, RHOQ, RHOT1, RHOT2, RHOU, RHOV, RHOXF1, RHOXF2, RHOXF2B, RHPN1, RHPN2, RIBC1, RIBC2, RIC1, RIC3, RIC8A, RIC8B, RICTOR, RIDA, RIF1, RIGI, RILP, RILPL1, RILPL2, RIMBP3, RIMBP3B, RIMBP3C, RIMKLA, RIMKLB, RIMOC1, RIMS1, RIMS2, RIMS3, RIN1, RIN2, RIN3, RING1, RINL, RINT1, RIOK1, RIOK2, RIOK3, RIOX1, RIOX2, RIPK1, RIPK2, RIPK3, RIPK4, RIPOR1
RIPOR2, RIPPLY1, RIPPLY2, RIPPLY3, RIT1, RIT2, RITA1, RLBP1, RLF, RLIM, RMC1, RMDN1, RMDN2, RMDN3, RMI1, RMI2, RMND1, RMND5A, RMND5B, RNASE2, RNASE3, RNASE6, RNASE7, RNASEH1, RNASEH2A, RNASEH2B, RNASEH2C, RNASEK, RNASEL, RNASET2, RND1, RND2, RND3, RNF10, RNF103, RNF11, RNF111, RNF112, RNF113A, RNF113B, RNF114, RNF115, RNF121, RNF122, RNF123, RNF125, RNF126, RNF128, RNF13, RNF130
RNF133, RNF135, RNF138, RNF139, RNF14, RNF144A, RNF144B, RNF145, RNF146, RNF148, RNF149, RNF150, RNF151, RNF152, RNF157, RNF166, RNF167, RNF168, RNF169, RNF17, RNF170, RNF175, RNF180, RNF181, RNF182, RNF183, RNF185, RNF186, RNF187, RNF19A, RNF19B, RNF2, RNF20, RNF207, RNF208, RNF212, RNF212B, RNF213, RNF215, RNF216, RNF217, RNF220, RNF24, RNF25, RNF26, RNF31, RNF32, RNF32-DT, RNF34, RNF38
RNF39, RNF4, RNF40, RNF41, RNF43, RNF5, RNF6, RNF7, RNF8, RNFT1, RNGTT, RNH1, RNMT, RNPC3, RNPS1, RO60, ROBO1, ROCK1, ROCK2, ROGDI, ROMO1, ROPN1, ROPN1B, ROPN1L, ROR1, ROR2, RORA, RORB, RORC, ROS1, RP1, RP1L1, RP2, RP9, RPA1, RPA2, RPA3, RPA4, RPAIN, RPAP1, RPAP2, RPAP3, RPE, RPE65, RPEL1, RPF1, RPF2, RPGR, RPGRIP1, RPGRIP1L
RPH3A, RPH3AL, RPIA, RPL10, RPL10A, RPL10L, RPL11, RPL12, RPL13, RPL13A, RPL13AP3, RPL14, RPL15, RPL17, RPL18, RPL18A, RPL19, RPL21, RPL22, RPL22L1, RPL23, RPL23A, RPL24, RPL26, RPL26L1, RPL27, RPL27A, RPL28, RPL29, RPL3, RPL30, RPL31, RPL32, RPL34, RPL35, RPL35A, RPL36, RPL36A, RPL36AL, RPL37, RPL37A, RPL37AP8, RPL38, RPL39, RPL39L, RPL39P5, RPL3L, RPL4, RPL41, RPL5
RPL6, RPL7, RPL7A, RPL7L1, RPL8, RPL9P8, RPLP0, RPLP0P6, RPLP1, RPLP2, RPN1, RPN2, RPP14, RPP21, RPP25, RPP25L, RPP30, RPP38, RPP40, RPRD1A, RPRD1B, RPRD2, RPRM, RPS10, RPS10P5, RPS11, RPS12, RPS13, RPS14, RPS15, RPS15A, RPS16, RPS17, RPS18, RPS19, RPS19BP1, RPS2, RPS20, RPS21, RPS23, RPS24, RPS25, RPS26, RPS26P11, RPS27, RPS27A, RPS27L, RPS28, RPS29, RPS3
RPS3A, RPS4X, RPS4Y1, RPS4Y2, RPS5, RPS6, RPS6KA1, RPS6KA2, RPS6KA3, RPS6KA4, RPS6KA5, RPS6KA6, RPS6KB1, RPS6KB2, RPS6KC1, RPS6KL1, RPS7, RPS8, RPS9, RPSA, RPSA2, RPTN, RPTOR, RPUSD3, RPUSD4, RRAD, RRAGA, RRAGB, RRAGC, RRAGD, RRAS, RRAS2, RRBP1, RREB1, RRM1, RRM2, RRM2B, RRN3, RRN3P2, RRP1, RRP12, RRP1B, RRP36, RRP7A, RRP7BP, RRP8, RRP9, RRS1, RSAD1, RSAD2
RSBN1, RSBN1L, RSC1A1, RSF1, RSL1D1, RSL24D1, RSPH1, RSPH10B, RSPH10B2, RSPH14, RSPH3, RSPH4A, RSPH6A, RSPH9, RSPO1, RSPRY1, RSRC1, RSRP1, RSU1, RTCA, RTCB, RTEL1, RTF1, RTF2, RTKN, RTKN2, RTL10, RTL3, RTN1, RTN2, RTN3, RTN4, RTN4IP1, RTN4R, RTP3, RTP4, RTRAF, RTTN, RUBCN, RUBCNL, RUFY1, RUFY2, RUFY3, RUFY4, RUNDC3A, RUNX1, RUNX1T1, RUNX2, RUNX3, RUSC1
RUSC2, RUVBL1, RUVBL2, RWDD1, RWDD3, RXRA, RXRB, RXRG, RXYLT1, RYBP, RYK, RYR1, RYR2, RYR3, S100A1, S100A10, S100A11, S100A12, S100A13, S100A14, S100A16, S100A3, S100A4, S100A5, S100A6, S100A7, S100A7A, S100A7L2, S100A8, S100A9, S100B, S100G, S100P, S100PBP, S1PR1, S1PR2, S1PR3, S1PR4, S1PR5, SAA1, SAAL1, SAC3D1, SACM1L, SACS, SAE1, SAFB, SAFB2, SAG, SAGE1, SAGE2P
SALL1, SALL2, SALL3, SALL4, SAMD1, SAMD11, SAMD14, SAMD4A, SAMD4B, SAMD5, SAMD7, SAMD8, SAMD9, SAMD9L, SAMHD1, SAMM50, SAMSN1, SAMTOR, SAP130, SAP18, SAP25, SAP30, SAP30BP, SAP30L, SAPCD2, SAR1A, SAR1B, SARAF, SARDH, SARG, SARM1, SARNP, SARS1, SARS2, SART1, SART3, SASH1, SASH3, SASS6, SAT1, SAT2, SATB1, SATB2, SAV1, SAXO1, SAXO2, SAXO4, SAYSD1, SBDS, SBF1
SBF2, SBK1, SBK2, SBNO1, SBNO2, SC5D, SCAF1, SCAF11, SCAF4, SCAF8, SCAI, SCAMP1, SCAMP2, SCAMP3, SCAMP4, SCAMP5, SCAND1, SCAND2P, SCAND3, SCAP, SCAPER, SCARA3, SCARB1, SCARB2, SCARF1, SCART1, SCCPDH, SCD, SCD5, SCEL, SCFD1, SCFD2, SCG2, SCG3, SCG5, SCGB1A1, SCGB2A1, SCGB2A2, SCGB3A2, SCGN, SCHIP1, SCIMP, SCIN, SCLT1, SCLY, SCMH1, SCML1, SCML2, SCML4, SCN10A
SCN11A, SCN1A, SCN2A, SCN3A, SCN3B, SCN5A, SCN7A, SCN8A, SCNM1, SCNN1A, SCNN1B, SCNN1D, SCNN1G, SCO1, SCO2, SCOC, SCP2, SCP2D1, SCRG1, SCRIB, SCRN1, SCRT1, SCRT2, SCT, SCTR, SCX, SCYGR1, SCYGR10, SCYGR2, SCYGR3, SCYGR4, SCYGR5, SCYGR6, SCYGR7, SCYGR8, SCYGR9, SCYL1, SCYL2, SCYL3, SDAD1, SDC1, SDC2, SDC3, SDC4, SDCBP, SDCBP2, SDCCAG8, SDE2, SDF2, SDF2L1
SDF4, SDHA, SDHAF1, SDHAF2, SDHAF3, SDHAF4, SDHB, SDHC, SDHD, SDR16C5, SDR39U1, SDR9C7, SDS, SDSL, SEBOX, SEC11A, SEC11B, SEC11C, SEC13, SEC14L1, SEC14L2, SEC14L3, SEC14L4, SEC14L5, SEC14L6, SEC16A, SEC16B, SEC22A, SEC22B, SEC22C, SEC23A, SEC23B, SEC23IP, SEC24A, SEC24B, SEC24C, SEC24D, SEC31A, SEC31B, SEC61A1, SEC61A2, SEC61B, SEC61G, SEC62, SEC63, SECISBP2, SECISBP2L, SECTM1, SEH1L, SEL1L
SEL1L2, SELE, SELENBP1, SELENOF, SELENOH, SELENOI, SELENOK, SELENOM, SELENON, SELENOO, SELENOP, SELENOS, SELENOT, SELENOV, SELENOW, SELL, SELP, SEMA3A, SEMA3B, SEMA3E, SEMA4C, SEMA4D, SEMA4F, SEMA5A, SEMA6A, SEMA6D, SEMA7A, SEMG1, SEMG2, SENP1, SENP2, SENP3, SENP5, SENP6, SENP7, SENP8, SEPHS1, SEPHS2, SEPSECS, SEPTIN1, SEPTIN10, SEPTIN11, SEPTIN12, SEPTIN14, SEPTIN2, SEPTIN3, SEPTIN4, SEPTIN5, SEPTIN6, SEPTIN7
SEPTIN8, SEPTIN9, SERAC1, SERBP1, SERF1A, SERF2, SERGEF, SERHL2, SERINC1, SERINC3, SERINC5, SERP1, SERP2, SERPINA1, SERPINA10, SERPINA12, SERPINA2, SERPINA3, SERPINA4, SERPINA5, SERPINA9, SERPINB1, SERPINB10, SERPINB11, SERPINB12, SERPINB13, SERPINB2, SERPINB3, SERPINB4, SERPINB5, SERPINB6, SERPINB7, SERPINB8, SERPINB9, SERPINC1, SERPIND1, SERPINE1, SERPINE2, SERPINF1, SERPINF2, SERPING1, SERPINH1, SERPINI1, SERTAD1, SERTAD2, SERTAD3, SERTAD4, SESN1, SESN2, SESN3
SESTD1, SET, SETBP1, SETD1A, SETD1B, SETD2, SETD3, SETD4, SETD5, SETD6, SETD7, SETD9, SETDB1, SETDB2, SETMAR, SETSIP, SETX, SEZ6, SEZ6L, SEZ6L2, SF1, SF3A1, SF3A2, SF3A3, SF3B1, SF3B2, SF3B3, SF3B4, SF3B5, SF3B6, SFI1, SFMBT1, SFMBT2, SFN, SFPQ, SFR1, SFRP1, SFRP2, SFRP4, SFRP5, SFSWAP, SFT2D1, SFT2D2, SFT2D3, SFTA2, SFTA3, SFTPA1, SFTPA2, SFTPB, SFTPC
SFTPD, SFXN1, SFXN2, SFXN3, SFXN4, SFXN5, SGCA, SGCB, SGCD, SGCE, SGCG, SGCZ, SGF29, SGIP1, SGK1, SGK2, SGK3, SGMS1, SGMS2, SGO1, SGO2, SGPL1, SGPP1, SGPP2, SGSH, SGSM1, SGSM2, SGSM3, SGTA, SGTB, SH2B1, SH2B2, SH2B3, SH2D1A, SH2D1B, SH2D2A, SH2D3A, SH2D3C, SH2D4A, SH2D4B, SH2D6, SH2D7, SH3BGR, SH3BGRL, SH3BGRL2, SH3BGRL3, SH3BP1, SH3BP4, SH3BP5, SH3BP5L
SH3D19, SH3GL1, SH3GL2, SH3GL3, SH3GLB1, SH3GLB2, SH3KBP1, SH3PXD2A, SH3PXD2B, SH3RF1, SH3RF2, SH3RF3, SH3TC2, SHANK1, SHANK2, SHANK3, SHARPIN, SHB, SHC1, SHC2, SHC3, SHC4, SHCBP1, SHCBP1L, SHFL, SHH, SHISA2, SHISA3, SHISA5, SHKBP1, SHLD1, SHLD2, SHLD3, SHMT1, SHMT2, SHOC1, SHOC2, SHOX, SHOX2, SHPK, SHPRH, SHQ1, SHROOM1, SHROOM2, SHROOM3, SHROOM4, SHTN1, SI, SIAE, SIAH1
SIAH2, SIAH3, SIDT1, SIDT2, SIGLEC1, SIGLEC14, SIGLEC5, SIGLEC6, SIGLEC9, SIGMAR1, SIK1, SIK2, SIK3, SIKE1, SIL1, SIM1, SIM2, SIMC1, SIN3A, SIN3B, SINHCAF, SIPA1, SIPA1L1, SIPA1L2, SIPA1L3, SIRPA, SIRPB1, SIRPG, SIRT1, SIRT2, SIRT3, SIRT4, SIRT5, SIRT6, SIRT7, SIVA1, SIX1, SIX2, SIX3, SIX4, SIX5, SIX6, SIX6OS1, SKA1, SKA2, SKA3, SKAP1, SKAP2, SKI, SKIC2
SKIC3, SKIC8, SKIL, SKOR1, SKOR2, SKP1, SKP2, SLA, SLA2, SLAIN1, SLAIN2, SLAMF1, SLBP, SLC10A7, SLC11A1, SLC11A2, SLC12A2, SLC12A3, SLC12A4, SLC12A9, SLC13A5, SLC15A2, SLC15A3, SLC15A4, SLC16A1, SLC16A11, SLC16A13, SLC16A3, SLC16A7, SLC17A3, SLC17A5, SLC17A6, SLC17A7, SLC17A8, SLC17A9, SLC18A1, SLC18A2, SLC18A3, SLC18B1, SLC19A1, SLC1A1, SLC1A3, SLC1A4, SLC1A5, SLC1A6, SLC20A1, SLC22A13, SLC22A14, SLC22A16, SLC22A17
SLC22A3, SLC22A4, SLC22A5, SLC22A7, SLC23A1, SLC23A2, SLC24A4, SLC24A5, SLC25A1, SLC25A10, SLC25A11, SLC25A12, SLC25A13, SLC25A14, SLC25A15, SLC25A16, SLC25A17, SLC25A18, SLC25A19, SLC25A2, SLC25A20, SLC25A21, SLC25A22, SLC25A23, SLC25A24, SLC25A25, SLC25A26, SLC25A27, SLC25A28, SLC25A29, SLC25A3, SLC25A30, SLC25A31, SLC25A32, SLC25A33, SLC25A34, SLC25A35, SLC25A36, SLC25A37, SLC25A38, SLC25A39, SLC25A4, SLC25A40, SLC25A41, SLC25A42, SLC25A43, SLC25A44, SLC25A45, SLC25A46, SLC25A47
SLC25A48, SLC25A5, SLC25A51, SLC25A52, SLC25A53, SLC25A6, SLC26A11, SLC26A6, SLC26A7, SLC26A9, SLC27A1, SLC27A2, SLC27A3, SLC27A4, SLC27A5, SLC27A6, SLC28A1, SLC28A2, SLC28A3, SLC29A2, SLC29A3, SLC2A1, SLC2A10, SLC2A11, SLC2A12, SLC2A13, SLC2A14, SLC2A2, SLC2A3, SLC2A4, SLC2A4RG, SLC2A5, SLC2A6, SLC2A8, SLC30A1, SLC30A10, SLC30A2, SLC30A3, SLC30A4, SLC30A5, SLC30A6, SLC30A7, SLC30A8, SLC30A9, SLC31A1, SLC31A2, SLC32A1, SLC33A1, SLC34A1, SLC35A1
SLC35A2, SLC35A3, SLC35A4, SLC35A5, SLC35B1, SLC35B2, SLC35B3, SLC35B4, SLC35C1, SLC35C2, SLC35D1, SLC35D2, SLC35D3, SLC35E1, SLC35E2A, SLC35E2B, SLC35E3, SLC35E4, SLC35F1, SLC35F6, SLC35G1, SLC35G2, SLC36A1, SLC36A2, SLC36A3, SLC36A4, SLC37A1, SLC37A2, SLC37A3, SLC37A4, SLC38A10, SLC38A2, SLC38A7, SLC38A8, SLC38A9, SLC39A1, SLC39A11, SLC39A12, SLC39A13, SLC39A14, SLC39A2, SLC39A4, SLC39A6, SLC39A7, SLC39A8, SLC39A9, SLC3A1, SLC3A2, SLC40A1, SLC41A3
SLC43A1, SLC44A1, SLC44A2, SLC45A2, SLC46A1, SLC46A2, SLC46A3, SLC48A1, SLC49A4, SLC4A1, SLC4A1AP, SLC4A4, SLC4A8, SLC50A1, SLC51A, SLC51B, SLC52A3, SLC5A1, SLC5A12, SLC5A3, SLC5A5, SLC5A7, SLC5A8, SLC66A1, SLC66A1LP, SLC66A2, SLC67A1, SLC6A17, SLC6A2, SLC6A3, SLC6A4, SLC6A5, SLC6A9, SLC7A14, SLC7A5, SLC7A6OS, SLC8A1, SLC8A2, SLC8A3, SLC8B1, SLC9A1, SLC9A3, SLC9A4, SLC9A5, SLC9A6, SLC9A7, SLC9A8, SLC9A9, SLC9B2, SLCO1B3-SLCO1B7
SLCO2A1, SLCO3A1, SLCO4C1, SLF1, SLF2, SLFN11, SLFN12, SLFN13, SLFN14, SLFN5, SLIRP, SLIT1, SLIT2, SLIT3, SLK, SLMAP, SLN, SLPI, SLTM, SLU7, SLX1B, SLX4, SLX9, SMAD1, SMAD2, SMAD3, SMAD4, SMAD5, SMAD6, SMAD7, SMAD9, SMAGP, SMAP1, SMAP2, SMARCA1, SMARCA2, SMARCA4, SMARCA5, SMARCAD1, SMARCAL1, SMARCB1, SMARCC1, SMARCC2, SMARCD1, SMARCD2, SMARCD3, SMARCE1, SMC1A, SMC1B, SMC2
SMC3, SMC4, SMC5, SMC6, SMCHD1, SMCP, SMCR8, SMDT1, SMG1, SMG5, SMG6, SMG7, SMG8, SMG9, SMIM10L1, SMIM12, SMIM14, SMIM20, SMIM22, SMIM26, SMIM30, SMIM45, SMIM8, SMN1, SMNDC1, SMO, SMOX, SMPD1, SMPD2, SMPD3, SMPD4, SMPDL3A, SMPX, SMS, SMTN, SMTNL1, SMU1, SMUG1, SMURF1, SMURF2, SMYD1, SMYD2, SMYD3, SMYD4, SMYD5, SNAI1, SNAI2, SNAI3, SNAP23, SNAP25
SNAP29, SNAP47, SNAP91, SNAPC1, SNAPC2, SNAPC3, SNAPC4, SNAPC5, SNAPIN, SNCA, SNCAIP, SNCB, SNCG, SND1, SNF8, SNIP1, SNN, SNORC, SNPH, SNRK, SNRNP200, SNRNP25, SNRNP27, SNRNP35, SNRNP40, SNRNP48, SNRNP70, SNRPA, SNRPA1, SNRPB, SNRPB2, SNRPC, SNRPD1, SNRPD2, SNRPD3, SNRPE, SNRPF, SNRPG, SNRPGP15, SNRPN, SNTA1, SNTB1, SNTB2, SNTG1, SNTG2, SNU13, SNUPN, SNURF, SNURFL, SNW1
SNX1, SNX10, SNX11, SNX12, SNX13, SNX14, SNX15, SNX16, SNX17, SNX18, SNX19, SNX2, SNX20, SNX21, SNX22, SNX24, SNX25, SNX27, SNX3, SNX30, SNX31, SNX32, SNX33, SNX4, SNX5, SNX6, SNX7, SNX8, SNX9, SOAT1, SOAT2, SOBP, SOCS1, SOCS2, SOCS3, SOCS4, SOCS5, SOCS6, SOCS7, SOD1, SOD2, SOD3, SOHLH1, SOHLH2, SON, SORBS1, SORBS2, SORBS3, SORCS1, SORCS2
SORD, SORL1, SORT1, SOS1, SOS2, SOST, SOX1, SOX10, SOX11, SOX12, SOX13, SOX14, SOX15, SOX17, SOX18, SOX2, SOX21, SOX3, SOX30, SOX4, SOX5, SOX6, SOX7, SOX8, SOX9, SP1, SP100, SP110, SP140, SP140L, SP2, SP3, SP4, SP5, SP6, SP7, SP8, SP9, SPA17, SPAAR, SPACA1, SPACA3, SPACA4, SPACA5B, SPACA6, SPACA7, SPACA9, SPACDR, SPAG1, SPAG16
SPAG17, SPAG4, SPAG5, SPAG6, SPAG7, SPAG8, SPAG9, SPAM1, SPANXA1, SPANXB1, SPANXC, SPANXD, SPARC, SPARCL1, SPART, SPAST, SPATA1, SPATA13, SPATA16, SPATA17, SPATA18, SPATA19, SPATA2, SPATA20, SPATA22, SPATA24, SPATA2L, SPATA31F1, SPATA31H1, SPATA32, SPATA33, SPATA4, SPATA46, SPATA7, SPATC1, SPATC1L, SPATS2, SPATS2L, SPC24, SPC25, SPCS1, SPCS2, SPCS3, SPDEF, SPDL1, SPDYA, SPDYC, SPECC1, SPECC1L, SPEF1
SPEF2, SPEG, SPEM1, SPEM3, SPEN, SPESP1, SPG11, SPG21, SPG7, SPHK1, SPHK2, SPHKAP, SPI1, SPIB, SPIC, SPICE1, SPIDR, SPIN1, SPIN2A, SPIN2B, SPIN3, SPIN4, SPINDOC, SPINK1, SPINK2, SPINK5, SPINT1, SPINT2, SPIRE1, SPIRE2, SPMAP2, SPMIP10, SPMIP11, SPMIP4, SPMIP5, SPMIP6, SPMIP8, SPMIP9, SPN, SPNS1, SPNS2, SPO11, SPO16, SPOCD1, SPOCK1, SPON1, SPOP, SPOPL, SPOUT1, SPP1
SPP2, SPPL2A, SPPL2B, SPPL2C, SPPL3, SPR, SPRED1, SPRED2, SPRED3, SPRING1, SPRN, SPRR1A, SPRR1B, SPRR2A, SPRR2B, SPRR2D, SPRR2E, SPRR2F, SPRR2G, SPRR3, SPRR4, SPRTN, SPRY1, SPRY2, SPRY3, SPRY4, SPRYD4, SPSB1, SPSB2, SPSB3, SPSB4, SPTA1, SPTAN1, SPTB, SPTBN1, SPTBN2, SPTBN4, SPTBN5, SPTLC1, SPTLC2, SPTLC3, SPTSSA, SPTSSB, SPTY2D1, SPX, SPZ1, SQLE, SQOR, SQSTM1, SRA1
SRARP, SRC, SRCAP, SRCIN1, SRD5A1, SRD5A2, SRD5A3, SREBF1, SREBF2, SREK1, SRF, SRFBP1, SRGAP1, SRGAP2, SRGAP3, SRGN, SRI, SRL, SRM, SRMS, SRP14, SRP19, SRP54, SRP68, SRP72, SRP9, SRPK1, SRPK2, SRPK3, SRPRA, SRPRB, SRPX, SRPX2, SRR, SRRD, SRRM1, SRRM2, SRRM3, SRRM4, SRRT, SRSF1, SRSF10, SRSF11, SRSF12, SRSF2, SRSF3, SRSF4, SRSF5, SRSF6, SRSF7

Category: intracellular (part 4 of 5)